Candidate Homo sapiens genes, from OCR of the figure and alias matching: TAB1, XBP1, ATF4, FADD, BID, ATF6, MEI1, CDK2, BAX, APAF1, ATG3, ATG7, AN
Candidate Mus musculus genes, from OCR of the figure and alias matching: Tab1, Xbp1, Atf4, Fasl, Fas, Fadd, Bid, Atf6, Mei1, Cdk2, Bax, Apaf1, Atg3, Atg7

Caption: The molecular mechanisms of Fuzi against cancer. 1) Fuzi induced cell autophagy and conducted apoptosis by targeting mitochondrial-mediated pathway and death receptor-mediated pathway. 2) Fuzi inhibited cell proliferation, migration, and invasion via regulating p38 MAPK, AKT, EMT, β3GnT8 and MMPs. The blue and brown solid arrows indicated direct targets of Fuzi alkaloids and FPS respectively. Correspondingly, the blue and brown dotted ones indicated downstream effects induced by Fuzi alkaloids and FPS.
Paper: Aconiti Lateralis Radix Praeparata as Potential Anticancer Herb: Bioactive Compounds and Molecular Mechanisms. Wen Zhang, et al. Front Pharmacol. 2022;13:870282. PMC9158441, F5
Pathway figure: Aconiti Lateralis Radix Praeparata as Potential Anticancer Herb: Bioactive Compounds and Molecular Mechanisms
